Regulated entity: BMP10
Type: protein
Organism: Homo sapiens
Identifier: O95393
Protein name: Bone morphogenetic protein 10

Curated causal relations that act on it:
1. ENG (Endoglin) up-regulates the activity of BMP10 by binding.
  Evidence (PMID 21737454; Homo sapiens, A-204 cell): Soluble endoglin specifically binds bone morphogenetic proteins 9 and 10 via its orphan domain, inhibits blood vessel formation, and suppresses tumor growth. We found that mouse and human endoglin ECD-Fc bound directly, specifically, and with high affinity to bone morphogenetic proteins 9 and 10 (BMP9 and BMP10) in surface plasmon resonance (Biacore) and cell-based assays.